Ortholog: sulfide:quinone oxidoreductase
KEGG ortholog K17218
Symbol: sqr
EC: 1.8.5.4

[Reactions catalysed]
* n Hydrogen sulfide + n Quinone <=> Polysulfide + n Hydroquinone (R10152)

[Pathways]
* Sulfur metabolism (map00920)
* Microbial metabolism in diverse environments (map01120)

[Functional classification]
* Enzymes > 1. Oxidoreductases > 1.8  Acting on a sulfur group of donors > 1.8.5  With a quinone or similar compound as acceptor > 1.8.5.4  bacterial sulfide:quinone reductase

[Genes in model organisms]
* Mycobacterium tuberculosis H37Rv: Rv0331
* Pseudomonas aeruginosa PAO1: PA2345, PA2566
* Synechocystis sp. PCC 6803: sll5036, slr0876

[Cross-references]
* COG: COG0446
* GO: 0070224

[References]
* Schutz M et al. Sulfide-quinone reductase from Rhodobacter capsulatus: requirement for growth, periplasmic localization, and extension of gene sequence analysis. J Bacteriol 181:6516-23 (1999) doi:10.1128/JB.181.20.6516-6523.1999
* Nubel T et al. Sulfide:quinone oxidoreductase in membranes of the hyperthermophilic bacterium Aquifex aeolicus (VF5). Arch Microbiol 173:233-44 (2000) doi:10.1007/s002030000135
